EC 3.4.19.12: ubiquitinyl hydrolase 1

Reaction catalysed:
- Thiol-dependent hydrolysis of ester, thioester, amide, peptide and isopeptide bonds formed by the C-terminal Gly of ubiquitin (a 76-residue protein attached to proteins as an intracellular targeting signal)
Other names: ubiquitin C-terminal hydrolase; ubiquitin thiolesterase
Comments:
- Links to polypeptides smaller than 60 residues are hydrolyzed more readily than those to larger polypeptides.
- Isoforms exist with quantitatively different specificities among the best known being UCH-L1 and UCH-L3, major proteins of the brain of mammals.
- Inhibited by ubiquitin aldehyde (in which Gly76 is replaced by aminoacetaldehyde).
- Belongs to peptidase family C12.
Class: Hydrolases (EC 3.-.-.-) > Acting on peptide bonds (peptidases) (EC 3.4.-.-) > Omega peptidases (EC 3.4.19.-)
Cofactors recorded on its proteins: Mn(2+) (32), Mg(2+) (22), Zn(2+) (8)
Pathways recorded on its proteins:
- Protein modification; protein ubiquitination (2)

Swiss-Prot proteins (612 in 131 organisms):
- Acanthamoeba polyphaga mimivirus (APMV): MIMI_R319 (Q5UQR3), MIMI_L293 (Q5UPW7)
- Aedes aegypti (Yellowfever mosquito) (Culex aegypti): caly (Q17N72)
- Ailuropoda melanoleuca (Giant panda): USP44 (D2HBJ8)
- Alcelaphine herpesvirus 1 (strain C500) (AlHV-1) (Malignant catarrhal fever virus): 64 (O36414)
- Aplysia californica (California sea hare): UCH (O01391)
- Arabidopsis thaliana (Mouse-ear cress): At3g54130 (Q9M391), At2g29640 (O82391), OTU10 (Q9LZF7), OTU11 (Q0V869), OTU12 (Q9SGA5), OTU1 (Q8LG98), OTU2 (Q9LPT6), OTU3 (Q8GYW0), OTU4 (Q8LBZ4), OTU5 (Q9LYC7), OTU6 (Q9XIP2), OTU7 (F4K3M6), OTU8 (O80949), OTU9 (Q8LBW2), UBP10 (Q9ZSB5), UBP11 (Q9MAQ3), UBP12 (Q9FPT1), UBP13 (Q84WU2), UBP14 (Q8L6Y1), UBP15 (Q9FPS9), UBP16 (Q9SB51), UBP17 (Q9FKP5), UBP18 (Q67XW5), UBP19 (Q9SJA1), UBP1 (Q9FPT5), UBP20 (Q9FPS7), UBP21 (Q9FIQ1), UBP22 (Q9LEW0), UBP23 (Q9FPS4), UBP24 (Q9FPS3), UBP25 (Q9FPS2), UBP26 (Q9SCJ9), UBP27 (Q9FPS0), UBP2 (Q8W4N3), UBP3 (O24454), UBP4 (Q8LAM0), UBP5 (O22207), UBP6 (Q949Y0), UBP7 (Q84WC6), UBP8 (Q9C585), UBP9 (Q93Y01), UCH1 (Q9FFF2), UCH2 (O04482), UCH3 (Q8GWE1)
- Aspergillus clavatus (strain ATCC 1007 / CBS 513.65 / DSM 816 / NCTC 3887 / NRRL 1 / QM 1276 / 107): creB (A1CIL1)
- Aspergillus fischeri (strain ATCC 1020 / DSM 3700 / CBS 544.65 / FGSC A1164 / JCM 1740 / NRRL 181 / WB 181) (Neosartorya fischeri): creB (A1CW53)
- Aspergillus flavus (strain ATCC 200026 / FGSC A1120 / IAM 13836 / NRRL 3357 / JCM 12722 / SRRC 167): creB (B8NSV5)
- Aspergillus fumigatus (strain ATCC MYA-4609 / CBS 101355 / FGSC A1100 / Af293) (Neosartorya fumigata): creB (Q4WQI1)
- Aspergillus fumigatus (strain CBS 144.89 / FGSC A1163 / CEA10) (Neosartorya fumigata): creB (B0Y4P5)
- Aspergillus nidulans (strain FGSC A4 / ATCC 38163 / CBS 112.46 / NRRL 194 / M139) (Emericella nidulans): creB (Q96V54), ubp16 (P0CAQ1)
- Aspergillus niger (strain ATCC MYA-4892 / CBS 513.88 / FGSC A1513): creB (A2Q9N1)
- Aspergillus oryzae (strain ATCC 42149 / RIB 40) (Yellow koji mold): creB (Q2UUG8)
- Aspergillus terreus (strain NIH 2624 / FGSC A1156): creB (Q0CT11)
- Avian infectious bronchitis virus (strain Beaudette CK) (IBV): rep (P0C6Y2), 1a (P0C6V4)
- Avian infectious bronchitis virus (strain Beaudette) (IBV): rep (P0C6Y1), 1a (P0C6V3)
- Avian infectious bronchitis virus (strain M41) (IBV): rep (P0C6Y3), 1a (P0C6V5)
- Bat coronavirus 133/2005 (BtCoV) (BtCoV/133/2005): rep (P0C6W1), 1a (P0C6F7)
- Bat coronavirus 279/2005 (BtCoV) (BtCoV/279/2005): rep (P0C6V9), 1a (P0C6F5)
- Bat coronavirus 512/2005 (BtCoV) (BtCoV/512/2005): rep (P0C6W0), 1a (P0C6F6)
- Bat coronavirus HKU3 (BtCoV) (SARS-like coronavirus HKU3): rep (P0C6W2), 1a (P0C6F8)
- Bat coronavirus HKU4 (BtCoV) (BtCoV/HKU4/2004): rep (P0C6W3), 1a (P0C6T4)
- Bat coronavirus HKU5 (BtCoV) (BtCoV/HKU5/2004): rep (P0C6W4), 1a (P0C6T5)
- Bat coronavirus HKU9 (BtCoV) (BtCoV/HKU9): rep (P0C6W5), 1a (P0C6T6)
- Bat coronavirus Rp3/2004 (BtCoV/Rp3/2004) (SARS-like coronavirus Rp3): rep (P0C6W6), 1a (P0C6T7)
- Bos taurus (Bovine): BAP1 (A2VDM8), CYLD (Q1RMU2), JOSD1 (Q5EAE5), MINDY1 (Q2KJ22), MINDY2 (Q2KI23), MINDY3 (Q0IIH8), MINDY4 (A1A4L4), YOD1 (Q05B57), USP10 (A5PJS6), USP12 (A5D9H7), USP13 (E1BMF7), USP14 (Q0IIF7), USP15 (Q2HJE4), USP16 (Q08DA3), USP1 (Q29RP1), USP20 (A7Z056), USP21 (Q2KJ72), USP22 (P0C8Z3), USP2 (Q2KHV7), USP33 (A6QNM7), USP37 (F1N5V1), USP42 (E1B9W9), USP4 (A6QR55), UCHL1 (P23356), UCHL3 (Q2TBG8), UCHL5 (Q9XSJ0), ZRANB1 (A6QP16), ZUP1 (Q3SWY8)
- Bovine coronavirus (strain 98TXSF-110-ENT) (BCoV-ENT) (BCV): rep (P0C6W7), 1a (P0C6T8)
- Bovine coronavirus (strain 98TXSF-110-LUN) (BCoV-LUN) (BCV): rep (P0C6W8), 1a (P0C6T9)
- Bovine coronavirus (strain Mebus) (BCoV) (BCV): rep (P0C6W9), 1a (P0C6U0)
- Bovine coronavirus (strain Quebec) (BCoV) (BCV): rep (P0C6X0), 1a (P0C6U1)
- Branchiostoma floridae (Florida lancelet) (Amphioxus): BAP1 (C4A0D9)
- Caenorhabditis briggsae: atx-3 (Q60XN1), otub-1 (A8XDJ2), math-33 (Q60MK8)
- Caenorhabditis elegans: atx-3 (O17850), otub-1 (Q9XVR6), ubh-4 (Q09444), usp-14 (Q17361), usp-46 (P34547), usp-48 (G5ECC7), math-33 (Q7JKC3), cyk-3 (Q8WT44), usp28 (Q09931)
- Candida glabrata (strain ATCC 2001 / BCRC 20586 / JCM 3761 / NBRC 0622 / NRRL Y-65 / CBS 138) (Yeast) (Nakaseomyces glabratus): DOA4 (Q6FQF0)
- Canis lupus familiaris (Dog) (Canis familiaris): USP11 (Q01988), USP37 (E2RK09)
- Crimean-Congo hemorrhagic fever virus (strain Nigeria/IbAr10200/1970) (CCHFV): L (Q6TQR6)
- Culex quinquefasciatus (Southern house mosquito) (Culex pungens): caly (B0W2R4)
- Danio rerio (Zebrafish) (Brachydanio rerio): bap1 (A1L2G3), desi2 (Q6DC39), mindy1 (A3KQS4), mindy3 (A0AUR5), yod1 (Q567B1), otud5a (Q08BW0), otud6b (Q7ZV00), usp12a (A4FUN7), usp13 (F1QFS9), usp16 (A8HAL1), usp20 (A5PN09), usp22 (A6H8I0), usp30 (A2BGT0), usp33 (A5PMR2), usp37 (E7F6T8), usp44 (Q7ZUM8), usp45 (E9QG68), usp46 (A5WWB0), usp48 (A0A0R4IB93), zranb1b (A0JMQ9)
- Dictyostelium discoideum (Social amoeba): yod1 (Q55BI3), ubpA (P54201), ubpB (O96612), uch2 (Q54N38), uch1 (Q54T48)
- Drosophila ananassae (Fruit fly): caly (B3MIV9), Usp36 (B3M3M6)
- Drosophila erecta (Fruit fly): caly (B3NPV7), Usp36 (B3NC86)
- Drosophila grimshawi (Hawaiian fruit fly) (Idiomyia grimshawi): caly (B4JW98), Usp36 (B4IXE0)
- Drosophila melanogaster (Fruit fly): caly (Q7K5N4), faf (P55824), Josd (Q9W422), mindy3 (Q9VWN5), not (Q9VVR1), Yod1 (Q9VRJ9), CG4968 (Q9VL00), puf (Q9VC56), trbd (Q9VH90), Usp12-46 (Q9VCT9), Usp2 (Q8IQ27), Usp30 (Q9W462), Usp32 (M9PD06), scny (Q9VRP5), Usp16-45 (Q9W4C3), Usp7 (Q9VYQ8), Usp47 (Q24574), Uch (P35122)
- Drosophila mojavensis (Fruit fly): caly (B4KT51), Usp36 (B4KXJ5)
- Drosophila persimilis (Fruit fly): caly (B4GAM2)
- Drosophila pseudoobscura pseudoobscura (Fruit fly): caly (Q291J4), GA18292 (Q29FC9), Usp36 (Q2LZB1)
- Drosophila sechellia (Fruit fly): caly (B4HST0), Usp36 (B4HUI5)
- Drosophila simulans (Fruit fly): caly (B4QHH0), Usp36 (B4QIS3)
- Drosophila virilis (Fruit fly): caly (B4LQ24), Usp36 (B4LG38)
- Drosophila willistoni (Fruit fly): Usp36 (B4MLR8)
- Drosophila yakuba (Fruit fly): caly (B4P6P6), Usp36 (B4PIW8)
- Dugbe virus (isolate ArD44313) (DUGV): L (Q66431)
- Eidolon helvum bat coronavirus CMR704-P12 (Ei-BatCoV_C704): rep (A0A2Z4EVM4)
- Epstein-Barr virus (strain AG876) (HHV-4) (Human herpesvirus 4): BPLF1 (Q1HVH9)
- Epstein-Barr virus (strain B95-8) (HHV-4) (Human herpesvirus 4): BPLF1 (P03186)
- Equine arteritis virus (strain Bucyrus) (EAV): rep (P19811)
- Equine herpesvirus 1 (strain Ab4p) (EHV-1) (Equine abortion virus): 24 (P28955)
- Equine herpesvirus 2 (strain 86/87) (EHV-2): 64 (Q66666)
- Equus caballus (Horse): UCHL1 (Q9GM50)
- Eremothecium gossypii (strain ATCC 10895 / CBS 109.51 / FGSC 9923 / NRRL Y-1056) (Yeast) (Ashbya gossypii): DOA4 (Q754R5)
- Feline coronavirus (strain FIPV WSU-79/1146) (FCoV): rep (Q98VG9)
- Gallid herpesvirus 2 (strain Chicken/Md5/ATCC VR-987) (GaHV-2) (Marek's disease herpesvirus type 1): MDV049 (Q9E6N3)
- Gallus gallus (Chicken): ATXN3 (Q9W689), BAP1 (Q5F3N6), DESI2 (Q5ZIV7), YOD1 (Q5F3A6), OTUD6B (Q5ZIP6), USP10 (Q5ZJN4), USP13 (E1BY77), USP28 (Q5ZID5), USP2 (O57429), USP37 (E1C213), USP47 (E1C1R4), USP48 (Q5ZM45), USP7 (Q6U7I1)
- Homo sapiens (Human): ATXN3L (Q9H3M9), ATXN3 (P54252), BAP1 (Q92560), CYLD (Q9NQC7), DESI2 (Q9BSY9), EIF3F (O00303), JOSD1 (Q15040), JOSD2 (Q8TAC2), MINDY1 (Q8N5J2), MINDY2 (Q8NBR6), MINDY3 (Q9H8M7), MINDY4 (Q4G0A6), YOD1 (Q5VVQ6), OTUD6A (Q7L8S5), OTUD6B (Q8N6M0), OTUD7A (Q8TE49), OTUD7B (Q6GQQ9), OTUB1 (Q96FW1), OTUB2 (Q96DC9), OTUD1 (Q5VV17), OTUD3 (Q5T2D3), OTUD4 (Q01804), OTUD5 (Q96G74), OTULIN (Q96BN8), PSMD14 (O00487), TNFAIP3 (P21580), USP17L1 (Q7RTZ2), USP17L2 (Q6R6M4), USP17L3 (A6NCW0), USP17L5 (A8MUK1), USP17L6P (Q6QN14), USP17L10 (C9JJH3), USP17L11 (C9JVI0), USP17L13 (C9JLJ4), USP17L15 (C9J2P7), USP17L17 (D6RBQ6), USP17L18 (D6R9N7), USP17L19 (D6RCP7), USP17L20 (D6RJB6), USP17L21 (D6R901), USP17L22 (D6RA61), USP17L24 (Q0WX57), USP10 (Q14694), USP11 (P51784), USP12 (O75317), USP13 (Q92995), USP14 (P54578), USP15 (Q9Y4E8), USP16 (Q9Y5T5), USP18 (Q9UMW8), USP19 (O94966), USP1 (O94782), USP20 (Q9Y2K6), USP21 (Q9UK80), USP22 (Q9UPT9), USP24 (Q9UPU5), USP25 (Q9UHP3), USP26 (Q9BXU7), USP27X (A6NNY8), USP28 (Q96RU2), USP29 (Q9HBJ7), USP2 (O75604), USP30 (Q70CQ3), USP31 (Q70CQ4), USP32 (Q8NFA0), USP33 (Q8TEY7), USP34 (Q70CQ2), USP35 (Q9P2H5), USP36 (Q9P275), USP37 (Q86T82), USP38 (Q8NB14), USP39 (Q53GS9), USP3 (Q9Y6I4), USP40 (Q9NVE5), USP42 (Q9H9J4), USP43 (Q70EL4), USP44 (Q9H0E7), USP45 (Q70EL2), USP46 (P62068), USP47 (Q96K76), USP48 (Q86UV5), USP49 (Q70CQ1), USP4 (Q13107), USP50 (Q70EL3), USP51 (Q70EK9), USP53 (Q70EK8), USP54 (Q70EL1), USP5 (P45974), USP6 (P35125), USP7 (Q93009), USP8 (P40818), UCHL1 (P09936), UCHL3 (P15374), UCHL5 (Q9Y5K5), USP17L12 (C9JPN9), USP9X (Q93008), USP9Y (O00507), VCPIP1 (Q96JH7), ZRANB1 (Q9UGI0), ZUP1 (Q96AP4)
- Human coronavirus 229E (HCoV-229E): rep (P0C6X1), 1a (P0C6U2)
- Human coronavirus HKU1 (isolate N1) (HCoV-HKU1): rep (P0C6X2), 1a (P0C6U3)
- Human coronavirus HKU1 (isolate N2) (HCoV-HKU1): rep (P0C6X3), 1a (P0C6U4)
- Human coronavirus HKU1 (isolate N5) (HCoV-HKU1): rep (P0C6X4), 1a (P0C6U5)
- Human coronavirus NL63 (HCoV-NL63): rep (P0C6X5), 1a (P0C6U6)
- Human coronavirus OC43 (HCoV-OC43): rep (P0C6X6), 1a (P0C6U7)
- Human cytomegalovirus (strain AD169) (HHV-5) (Human herpesvirus 5): UL48 (P16785)
- Human cytomegalovirus (strain Merlin) (HHV-5) (Human herpesvirus 5): UL48 (Q6SW84)
- Human cytomegalovirus (strain Towne) (HHV-5) (Human herpesvirus 5): UL48 (D5LX59)
- Human herpesvirus 1 (strain 17) (HHV-1) (Human herpes simplex virus 1): UL36 (P10220)
- Human herpesvirus 2 (strain HG52) (HHV-2) (Human herpes simplex virus 2): UL36 (P89459)
- Human herpesvirus 4 (strain GD1) (HHV-4): BPLF1 (Q3KSU8)
- Human herpesvirus 6A (strain GS) (HHV-6 variant A) (Human B lymphotropic virus): U31 (P30002)
- Human herpesvirus 6A (strain Uganda-1102) (HHV-6 variant A) (Human B lymphotropic virus): U31 (P52340)
- Human herpesvirus 6B (strain Z29) (HHV-6 variant B) (Human B lymphotropic virus): U31 (Q9QJ37)
- Human herpesvirus 7 (strain JI) (HHV-7) (Human T lymphotropic virus): U31 (P52362)
- Human herpesvirus 8 type P (isolate GK18) (HHV-8) (Kaposi's sarcoma-associated herpesvirus): ORF64 (Q2HR64)
- Invertebrate iridescent virus 3 (IIV-3) (Mosquito iridescent virus): IIV3-084L (Q196X6)
- Invertebrate iridescent virus 6 (IIV-6) (Chilo iridescent virus): IIV6-232R (Q91FU0)
- Kluyveromyces lactis (strain ATCC 8585 / CBS 2359 / DSM 70799 / NBRC 1267 / NRRL Y-1140 / WM37) (Yeast) (Candida sphaerica): UBP2 (O42726), DOA4 (Q9HFS7)
- Macaca fascicularis (Crab-eating macaque) (Cynomolgus monkey): EIF3F (Q4R5B8), MINDY3 (Q4R528), TNFAIP3 (Q4R8W3), USP16 (Q4R6X7), USP50 (Q4R6D3), UCHL1 (Q60HC8), ZUP1 (Q4R4A2)
- Maize rayado fino virus (isolate Costa Rica/Guapiles) (MRFV): ORF1 (Q91TW9)
- Middle East respiratory syndrome-related coronavirus (isolate United Kingdom/H123990006/2012) (MERS-CoV) (Betacoronavirus England 1): rep (K9N7C7), 1a (K9N638)
- Monodelphis domestica (Gray short-tailed opossum): UCHL1 (P50103)
- Murid herpesvirus 1 (strain K181) (MuHV-1) (Mouse cytomegalovirus): M48 (A8E1C4)
- Murid herpesvirus 4 (MuHV-4) (Murine gammaherpesvirus 68): ORF64 (O41965)
- Murine coronavirus (strain 2) (MHV-2) (Murine hepatitis virus): rep (P0C6X8), 1a (P0C6U9)
- Murine coronavirus (strain A59) (MHV-A59) (Murine hepatitis virus): rep (P0C6X9), 1a (P0C6V0)
- Murine coronavirus (strain JHM) (MHV-JHM) (Murine hepatitis virus): rep (P0C6Y0), 1a (P0C6V1)
- Mus musculus (Mouse): Atxn3 (Q9CVD2), Bap1 (Q99PU7), Cyld (Q80TQ2), Desi2 (Q9D291), Eif3f (Q9DCH4), Josd1 (Q9DBJ6), Josd2 (Q9CR30), Mindy1 (Q76LS9), Mindy2 (Q6PDI6), Mindy3 (Q9CV28), Mindy4 (Q3UQI9), Yod1 (Q8CB27), Otud6a (Q6IE21), Otud6b (Q8K2H2), Otud7a (Q8R554), Otud7b (B2RUR8), Otub1 (Q7TQI3), Otub2 (Q9CQX0), Otud1 (Q9CUB6), Otud3 (B1AZ99), Otud4 (B2RRE7), Otud5 (Q3U2S4), Otulin (Q3UCV8), Psmd14 (O35593), Tnfaip3 (Q60769), Usp17lc (G5E8I7), Usp17la (Q61068), Usp17lb (E9Q9U0), Usp17ld (G5E8G2), Usp17le (Q7M764), Usp10 (P52479), Usp11 (Q99K46), Usp12 (Q9D9M2), Usp13 (Q5BKP2), Usp14 (Q9JMA1), Usp15 (Q8R5H1), Usp16 (Q99LG0), Usp18 (Q9WTV6), Usp19 (Q3UJD6), Usp1 (Q8BJQ2), Usp20 (Q8C6M1), Usp21 (Q9QZL6), Usp22 (Q5DU02), Usp24 (B1AY13), Usp25 (P57080), Usp26 (Q99MX1), Usp27x (Q8CEG8), Usp28 (Q5I043), Usp29 (Q9ES63), Usp2 (O88623), Usp30 (Q3UN04), Usp32 (F8VPZ3), Usp33 (Q8R5K2), Usp34 (Q6ZQ93), Usp36 (B1AQJ2), Usp37 (Q8C0R0), Usp38 (Q8BW70), Usp39 (Q3TIX9), Usp3 (Q91W36), Usp40 (Q8BWR4), Usp42 (B2RQC2), Usp43 (Q8BUM9), Usp44 (Q8C2S0), Usp45 (Q8K387), Usp46 (P62069), Usp47 (Q8BY87), Usp48 (Q3V0C5), Usp49 (Q6P9L4), Usp4 (P35123), Usp50 (Q6P8X6), Usp51 (B1AY15), Usp53 (P15975), Usp54 (Q8BL06), Usp5 (P56399), Usp7 (Q6A4J8), Usp8 (Q80U87), Uchl1 (Q9R0P9), Uchl3 (Q9JKB1), Uchl4 (P58321), Uchl5 (Q9WUP7), Usp9x (P70398), Usp9y (F8VPU6), Vcpip1 (Q8CDG3), Zranb1 (Q7M760), Zup1 (Q3T9Z9)
- Oryctolagus cuniculus (Rabbit): USP14 (P40826)
- Oryza sativa subsp. indica (Rice): UBP26 (A2XDG4)
- Oryza sativa subsp. japonica (Rice): Os01g0851400 (Q8LQ36), UBP15 (Q0E2F9), UBP26 (A3AF13)
- Pacific salmon nidovirus (PsNV): rep (A0AAE6IRP8)
- Pan troglodytes (Chimpanzee): EIF3F (A5A6I3), USP14 (P60051)
- Plasmodium falciparum (isolate 3D7): UCH54 (Q8IIJ6), UCHL3 (Q8IKM8)
- Pongo abelii (Sumatran orangutan) (Pongo pygmaeus abelii): CYLD (Q5RED8), DESI2 (Q5R456), JOSD1 (Q5R739), MINDY1 (Q5R7G8), MINDY4 (Q5RF72), USP18 (Q5RE63), USP20 (Q5R5Z6), USP33 (Q5REG5), USP39 (Q5R761), USP46 (Q5RBQ4), USP4 (Q5RCD3), UBP5 (Q5R407)
- Porcine epidemic diarrhea virus (strain CV777) (PEDV): rep (P0C6Y4), 1a (P0C6V6)
- Porcine reproductive and respiratory syndrome virus (PRRSV): A6YQT5
- Porcine reproductive and respiratory syndrome virus (isolate Pig/United States/SD 01-08/2001) (PRRSV): A0MD28
- Porcine reproductive and respiratory syndrome virus (strain 16244B) (PRRSV): rep (Q9YN02)
- Porcine reproductive and respiratory syndrome virus (strain HB-1) (PRRSV): rep (Q8B912)
- Porcine reproductive and respiratory syndrome virus (strain Lelystad) (PRRSV): rep (Q04561)
- Porcine reproductive and respiratory syndrome virus (strain VR-2332) (PRRSV): rep (Q9WJB2)
- Porcine transmissible gastroenteritis coronavirus (strain Purdue) (TGEV): rep (P0C6Y5), 1a (P0C6V2)
- Psittacid herpesvirus 1 (isolate Amazon parrot/-/97-0001/1997) (PsHV-1) (Pacheco's disease virus): UL36 (Q6UDJ5)
- Rattus norvegicus (Rat): Atxn3 (O35815), Bap1 (D3ZHS6), Cyld (Q66H62), Desi2 (Q5XIT6), Josd1 (Q5BJY4), Mindy1 (Q5BJQ2), Yod1 (Q32Q05), Otub1 (B2RYG6), Otud5 (Q2YDU3), Usp10 (Q3KR59), Usp11 (Q5D006), Usp12 (D0RB01), Usp15 (Q9R085), Usp16 (Q2KJ09), Usp19 (Q6J1Y9), Usp1 (Q569C3), Usp21 (B2GUX4), Usp28 (D3ZJ96), Usp2 (Q5U349), Usp30 (D3ZPG5), Usp42 (D3ZU96), Usp46 (F1M625), Usp48 (Q76LT8), Usp4 (B2GUZ1), Usp54 (Q6IE24), Usp7 (Q4VSI4), Uchl1 (Q00981), Uchl3 (Q91Y78), Vcpip1 (Q8CF97), Zup1 (Q5U2S3)
- Saccharomyces cerevisiae (strain ATCC 204508 / S288c) (Baker's yeast): OTU1 (P43558), RPN11 (P43588), YUH1 (P35127), UBP10 (P53874), UBP11 (P36026), UBP12 (P39538), UBP13 (P38187), UBP14 (P38237), UBP15 (P50101), UBP16 (Q02863), UBP1 (P25037), UBP2 (Q01476), UBP3 (Q01477), DOA4 (P32571), UBP5 (P39944), UBP6 (P43593), UBP7 (P40453), UBP8 (P50102), UBP9 (P39967), YPL191C (Q08930)
- Saccharomyces cerevisiae (strain RM11-1a) (Baker's yeast): DOA4 (B3LGK1)
- Saccharomyces cerevisiae (strain YJM789) (Baker's yeast): DOA4 (A6ZY34)
- Saimiriine herpesvirus 2 (strain 11) (SaHV-2) (Herpesvirus saimiri): 64 (Q01056)
- Salmo salar (Atlantic salmon): usp12 (C0HB46)
- Schizosaccharomyces pombe (strain 972 / ATCC 24843) (Fission yeast): mug105 (O13979), otu1 (O13974), otu2 (Q9UUK3), uch1 (Q10171), uch2 (Q9UUB6), ubp11 (Q9UUD6), ubp12 (O60079), ubp14 (Q11119), ubp16 (O74442), ubp1 (Q9USM5), ubp2 (Q9P3U0), ubp3 (O94269), ubp4 (O60139), ubp6 (Q92353), ubp15 (Q9UTT1), ubp5 (Q09879), ubp7 (Q9P7S5), ubp8 (Q09738), ubp9 (Q9P7V9)
- Seneca Valley virus (isolate -/United States/SSV-001/2002) (SVV): Q155Z9
- Severe acute respiratory syndrome coronavirus (SARS-CoV): rep (P0C6X7), 1a (P0C6U8)
- Severe acute respiratory syndrome coronavirus 2 (2019-nCoV) (SARS-CoV-2): rep (P0DTD1), P0DTC1
- Sus scrofa (Pig): DESI2 (A3QRX8), USP37 (F1SRY5), UCHL1 (Q6SEG5), UCHL3 (Q06AB3), UCHL5 (Q06AT3)
- Tipula iridescent virus (TIV) (Insect iridescent virus type 1): L96 (P22856)
- Turnip yellow mosaic virus: P10358
- Turnip yellow mosaic virus (isolate Australia): P20128
- Turnip yellow mosaic virus (isolate TYMC): P28477
- Vanderwaltozyma polyspora (strain ATCC 22028 / DSM 70294 / BCRC 21397 / CBS 2163 / NBRC 10782 / NRRL Y-8283 / UCD 57-17) (Kluyveromyces polysporus): DOA4 (A7TGY3)
- Varicella-zoster virus (strain Dumas) (HHV-3) (Human herpesvirus 3): ORF22 (P09278)
- Varicella-zoster virus (strain Oka vaccine) (HHV-3) (Human herpesvirus 3): ORF22 (Q4JQX9)
- Xenopus laevis (African clawed frog): bap1 (Q52L14), desi2 (Q5PQ09), yod1 (Q0IH43), otud5-a (Q7ZX21), otud5-b (Q640H3), otud6b (Q6GM06), usp10-a (Q2NL57), usp10-b (Q7ZXR7), usp12-a (Q52KZ6), usp12-b (Q5M981), usp22-a (Q6GNI6), usp22-b (Q6DCJ1), usp16 (Q6PAW2), usp20 (B1WBD7), usp47 (Q5U252), usp44-a (Q6NTR6), usp44-b (Q5XGZ2), zranb1-a (Q5U595), zranb1-b (Q6NUB7)
- Xenopus tropicalis (Western clawed frog) (Silurana tropicalis): bap1 (Q66JB6), mindy3 (Q6NX27), mindy4 (Q0VA42), otud6b (Q5M8L0), otud5 (Q6GL44), usp10 (Q6DIJ4), usp13 (F6V6I0), usp15 (F6Z5C0), usp16 (Q0VA64), usp20 (A0JM59), usp30 (A4QNN3), usp33 (Q28CN3), usp44 (Q0V9G5), usp47 (A1A5G2), zranb1 (B1H2Q2)
